# 3-(3-hydroxyphenyl)propanoate hydroxylase
EC 1.14.13.127
Class: Oxidoreductases > Acting on paired donors, with incorporation or reduction of molecular oxygen > With NADH or NADPH as one donor, and incorporation of one atom of oxygen into the other donor
Systematic name: 3-(3-hydroxyphenyl)propanoate,NADH:oxygen oxidoreductase (2-hydroxylating)
Also called: mhpA (gene name)

Reaction:
(1) 3-(3-hydroxyphenyl)propanoate + NADH + H+ + O2 = 3-(2,3-dihydroxyphenyl)propanoate + H2O + NAD+
(2) (2E)-3-(3-hydroxyphenyl)prop-2-enoate + NADH + H+ + O2 = (2E)-3-(2,3-dihydroxyphenyl)prop-2-enoate + H2O + NAD+

Reactions in KEGG:
3-(3-Hydroxyphenyl)propanoic acid + Oxygen + NADH + H+ <=> 3-(2,3-Dihydroxyphenyl)propanoate + H2O + NAD+ (R06786)
trans-3-Hydroxycinnamate + Oxygen + NADH + H+ <=> trans-2,3-Dihydroxycinnamate + H2O + NAD+ (R06787)

Substrates:
3-(3-hydroxyphenyl)propanoate; NADH; H+; O2; (2E)-3-(3-hydroxyphenyl)prop-2-enoate

Products:
3-(2,3-dihydroxyphenyl)propanoate; H2O; NAD+; (2E)-3-(2,3-dihydroxyphenyl)prop-2-enoate

Pathways:
Phenylalanine metabolism (map00360)
Metabolic pathways (map01100)
Microbial metabolism in diverse environments (map01120)

Comment:
A flavoprotein (FAD). This enzyme participates in a meta-cleavage pathway employed by the bacterium Escherichia coli for the degradation of various phenylpropanoid compounds.

Orthologs:
3-(3-hydroxy-phenyl)propionate hydroxylase (mhpA, K05712): E. coli mhpA

History:
EC 1.14.13.127 created 2011

References:
Burlingame R and Chapman PJ. Catabolism of phenylpropionic acid and its 3-hydroxy derivative by Escherichia coli. J Bacteriol 155:113-21 (1983) PMID:6345502
Burlingame RP et al. Isolation and characterization of Escherichia coli mutants defective for phenylpropionate degradation. J Bacteriol 168:55-64 (1986) PMID:3531186
Ferrandez A et al. Genetic characterization and expression in heterologous hosts of the 3-(3-hydroxyphenyl)propionate catabolic pathway of Escherichia coli K-12. J Bacteriol 179:2573-81 (1997) PMID:9098055
Diaz E et al. Characterization of the hca cluster encoding the dioxygenolytic pathway for initial catabolism of 3-phenylpropionic acid in Escherichia coli K-12. J Bacteriol 180:2915-23 (1998) PMID:9603882
